Organism: Saccharomyces cerevisiae S288C
Source: Saccharomyces Genome Database

Activated targets (4):
- UGA4 (YDL210W), Uga4p: chromatin immunoprecipitation-qPCR, gamma-aminobutyric acid import; chromatin immunoprecipitation; quantitative polymerase chain reaction
- AMD2 (YDR242W), putative amidase: quantitative polymerase chain reaction
- UGA1 (YGR019W), 4-aminobutyrate transaminase: chromatin immunoprecipitation-qPCR, gamma-aminobutyric acid import; chromatin immunoprecipitation
- MAE1 (YKL029C), malate dehydrogenase (oxaloacetate-decarboxylating): quantitative polymerase chain reaction

Targets with no stated sign (1):
- UGA2 (YBR006W), succinate-semialdehyde dehydrogenase (NAD(P)(+)): chromatin immunoprecipitation-qPCR, gamma-aminobutyric acid import

Regulator: UGA3
Regulator gene: YDL170W, Uga3p
